Organism: Salmonella newport (strain SL254)

Member: o-succinylbenzoate synthase, gene menC (SNSL254_A2491), UniProt B4SYX8, EC 4.2.1.113
  (1R,6R)-6-hydroxy-2-succinyl-cyclohexa-2,4-diene-1-carboxylate = 2-succinylbenzoate + H2O [RHEA:10196]
  Cofactors: a divalent metal cation
  Evidence for the pathway: by sequence model
Member: 2-succinyl-5-enolpyruvyl-6-hydroxy-3-cyclohexene-1-carboxylate synthase, gene menD (SNSL254_A2494), UniProt B4SYY1, EC 2.2.1.9
  isochorismate + 2-oxoglutarate + H(+) = 5-enolpyruvoyl-6-hydroxy-2-succinyl-cyclohex-3-ene-1-carboxylate + CO2 [RHEA:25593]
  Cofactors: Mg(2+), Mn(2+), thiamine diphosphate
  Evidence for the pathway: by sequence model
Member: 2-succinyl-6-hydroxy-2,4-cyclohexadiene-1-carboxylate synthase, gene menH (SNSL254_A2493), UniProt B4SYY0, EC 4.2.99.20
  5-enolpyruvoyl-6-hydroxy-2-succinyl-cyclohex-3-ene-1-carboxylate = (1R,6R)-6-hydroxy-2-succinyl-cyclohexa-2,4-diene-1-carboxylate + pyruvate [RHEA:25597]
  Evidence for the pathway: by sequence model

Sub-pathway: menaquinol from 1,4-dihydroxy-2-naphthoate
Step 2 of 2: Ubiquinone/menaquinone biosynthesis C-methyltransferase UbiE, gene ubiE (SNSL254_A4250), UniProt B4SZ73, EC 2.1.1.163, 2.1.1.201
  a 2-demethylmenaquinol + S-adenosyl-L-methionine = a menaquinol + S-adenosyl-L-homocysteine + H(+) [RHEA:42640]
  a 2-methoxy-6-(all-trans-polyprenyl)benzene-1,4-diol + S-adenosyl-L-methionine = a 5-methoxy-2-methyl-3-(all-trans-polyprenyl)benzene-1,4-diol + S-adenosyl-L-homocysteine + H(+) [RHEA:28286]
  Evidence for the pathway: by sequence model

Pathway: menaquinone biosynthesis (quinol/quinone metabolism) in Salmonella newport (strain SL254).
